Organism: Rattus norvegicus
Source: CORUM 5.0

Subunits:
1. Dag1
2. Dmd
3. Sgcd
4. Snta1

Complex: Dystrophin-associated glycoprotein complex DGC (Dag1, Dp71f, Sgcd, Snta1), retinal glia cells